A compound

Properties
* Formula: C10H14O
* Exact mass: 150.1045
* Mol weight: 150.22

Classification
* Phytochemical compounds > Terpenoids > Monoterpenoids (C10) > Cyclic monoterpenes

This compound is Chrysanthenone.
KEGG compound C09843
Also called: (-)-Chrysanthenone

Cross-references
* CAS: 473-06-3 58437-73-3
* PubChem: 12030
* ChEBI: 3681
* KNApSAcK: C00003032 C00036273
* NIKKAJI: J5.954D
